Pathway figure: Schematic of VEGF increases the function of calcium‐impermeable AMPA receptor GluA2 subunit in astrocytes via activation of protein kinase C signaling pathway
Paper: Vascular endothelial growth factor increases the function of calcium‐impermeable AMPA receptor GluA2 subunit in astrocytes via activation of protein kinase C signaling pathway. Zeng‐Wei Kou, et al. Glia. 2019 Jul;67(7):1344-1358. PMC6594043, F7

Caption: Schematic of VEGF increases the function of calcium‐impermeable AMPA receptor GluA2 subunit in astrocytes via activation of protein kinase C signaling pathway. A, VEGF binds to FLK1 receptors and induces phosphorylation at tyrosine residues. B, The p‐Flk1 induced PKCα phosphorylated at threonine 638. C, p‐PKCα increased GluA2 phosphorylation at serine residues. D, Phosphorylated GluA2 inserts into cell membrane and inhibits AMPA receptor‐calcium influx in glutamate treatment [Color figure can be viewed at wileyonlinelibrary.com]
